Oaz1 (MGI:MGI:109433)
GO-CAM causal activity model. Organism: Mus musculus.

Annotated activities:
- Oaz1 acts causally upstream of or within polyamine metabolic process [PMID 9210404]
- Oaz1 has ornithine decarboxylase inhibitor activity [PMID 16916800]
- Oaz1 has protein binding; input Azin2 [PMID 16916800]